MNXR149624: flavonoid,NADPH:oxygen oxidoreductase (3'-hydroxylating)

Reaction: luteolin (MNXM1086) + NADP(+) (MNXM5) + H2O (WATER) = H(+) (MNXM1) + O2 (MNXM735438) + NADPH (MNXM738702) + apigenin (MNXM879)
Mass and charge balanced.
Compounds:
- luteolin (MNXM1086; chebi:57545), C15H9O6, charge -1, SMILES O=C1C=C(C2=CC(O)=C(O)C=C2)OC2=CC([O-])=CC(O)=C12
- NADP(+) (MNXM5; chebi:58349), C21H25N7O17P3, charge -3, SMILES NC(=O)C1=CC=C[N+]([C@@H]2O[C@H](COP(=O)([O-])OP(=O)([O-])OC[C@H]3O[C@@H](N4C=NC5=C4N=CN=C5N)[C@H](OP(=O)([O-])[O-])[C@@H]3O)[C@@H](O)[C@H]2O)=C1
- H2O (WATER; mnx:WATER), H2O, charge 0, SMILES [H]O[H]
- H(+) (MNXM1; mnx:PROTON), H, charge 1, SMILES [H+]
- O2 (MNXM735438; chebi:15379), O2, charge 0, SMILES O=O
- NADPH (MNXM738702; chebi:57783), C21H26N7O17P3, charge -4, SMILES NC(=O)C1=CN([C@@H]2O[C@H](COP(=O)([O-])OP(=O)([O-])OC[C@H]3O[C@@H](N4C=NC5=C4N=CN=C5N)[C@H](OP(=O)([O-])[O-])[C@@H]3O)[C@@H](O)[C@H]2O)C=CC1
- apigenin (MNXM879; chebi:58470), C15H9O5, charge -1, SMILES O=C1C=C(C2=CC=C(O)C=C2)OC2=C1C(O)=CC([O-])=C2
EC numbers: 1.14.13.21 (Transferred entry: 1.14.14.82)

The same reaction in each source database:
- ModelSEED rxn04392 (flavonoid,NADPH:oxygen oxidoreductase (3'-hydroxylating); R06537; apigenin,NADPH:oxygen oxidoreductase (3'-hydroxylating)): NADPH + O2 + H+ + Apigenin = H2O + NADP + Luteolin
- ModelSEED rxn27859 (RXN-7651.r; apigenin,NADPH:oxygen oxidoreductase (3'-hydroxylating); flavonoid,NADPH:oxygen oxidoreductase (3'-hydroxylating)): NADPH + O2 + H+ + Apigenin = H2O + NADP + Luteolin
